C4BPA (complement component 4 binding protein, alpha)
Signalling relations curated in SPIKE. Organism: Homo sapiens.

- Member of: C4BP (complex)